Kinetic measurements of one enzymatic reaction
Homo sapiens: soluble epoxide hydrolase (EC 3.3.2.10). Source: Human liver cytosolic epoxide hydrolases (PMID 3169021).
  - forward direction; tissue liver; rate law Michaelis-Menten; pH 9, 37 °C; Km(Styrene oxide) 0.000143 M, Vmax 6.783e-07 mol s^-1 g^-1
  - forward direction; tissue liver; rate law Michaelis-Menten; pH 9, 37 °C; Vmax 9.333e-08 mol s^-1 g^-1, Km(Styrene oxide) 0.000517 M
Mycobacterium tuberculosis: soluble epoxide hydrolase (EC 3.3.2.10), ephG (O33283). Source: Structure of an atypical epoxide hydrolase from Mycobacterium tuberculosis gives insights into its function (PMID 16051262).
  - forward direction
  values for wildtype His-tagged, pH 7.4, 37.0 °C: kcat/Km(Styrene oxide) 3 M^-1 s^-1
Rhodococcus erythropolis: limonene-1,2-epoxide hydrolase (EC 3.3.2.8), limA (Q9ZAG3). Source: Structure of Rhodococcus erythropolis limonene-1,2-epoxide hydrolase reveals a novel active site (PMID 12773375).
  - forward direction; recombinant; pH 7.4; kcat 0.47 s^-1, kcat/Km(Styrene oxide) 340 M^-1 s^-1, Km(Styrene oxide) 0.0014 M
  - forward direction; inhibited by Hexanoamide; rate law Competitive inhibition; recombinant; pH 7.4; Ki(Hexanoamide) 0.002 M
  - forward direction; inhibited by Hexylamine; rate law Competitive inhibition; recombinant; pH 7.4; Ki(Hexylamine) 3.5e-05 M
  - forward direction; inhibited by Valpromide; rate law Competitive inhibition; recombinant; pH 7.4; Ki(Valpromide) 0.0001 M
  - forward direction

Reaction: H2O + Styrene oxide <-> 1-Phenyl-1,2-ethanediol (SABIO-RK)